MNXR102552: Phosphatidylglycerophosphate transport via ABC system (n-C14:1, periplasm)

Reaction: H(+) (MNXM1) [side 1] + ADP (MNXM40333) [side 1] + Phosphatidylglycerophosphate (ditetradec-7-enoyl, n-C14:1) (MNXM5271) [side 2] + phosphate (MNXM9) [side 1] = ATP (MNXM3) [side 1] + Phosphatidylglycerophosphate (ditetradec-7-enoyl, n-C14:1) (MNXM5271) [side 1] + H2O (WATER) [side 1]
Mass and charge balanced. Transport between compartments.
Compounds:
- H(+) (MNXM1; mnx:PROTON), H, charge 1, SMILES [H+]
- ADP (MNXM40333; chebi:456216), C10H12N5O10P2, charge -3, SMILES NC1=NC=NC2=C1N=CN2[C@@H]1O[C@H](COP(=O)([O-])OP(=O)([O-])[O-])[C@@H](O)[C@H]1O
- Phosphatidylglycerophosphate (ditetradec-7-enoyl, n-C14:1) (MNXM5271; biggM:pgp141), C34H62O13P2, charge -2, SMILES CCCCCCC=CCCCCCC(=O)OCC(COP(=O)([O-])OCC(O)COP(=O)([O-])O)OC(=O)CCCCCC=CCCCCCC
- phosphate (MNXM9; chebi:43474), HO4P, charge -2, SMILES [H]OP(=O)([O-])[O-]
- ATP (MNXM3; chebi:30616), C10H12N5O13P3, charge -4, SMILES NC1=NC=NC2=C1N=CN2[C@@H]1O[C@H](COP(=O)([O-])OP(=O)([O-])OP(=O)([O-])[O-])[C@@H](O)[C@H]1O
- H2O (WATER; mnx:WATER), H2O, charge 0, SMILES [H]O[H]

The same reaction in each source database:
- BiGG PGP141abcpp (Phosphatidylglycerophosphate transport via ABC system (n-C14:1, periplasm)): ADP C10H12N5O10P2 [cytosol] + H+ [cytosol] + Phosphate [cytosol] + Phosphatidylglycerophosphate (ditetradec-7-enoyl, n-C14:1) [periplasm] = ATP C10H12N5O13P3 [cytosol] + H2O H2O [cytosol] + Phosphatidylglycerophosphate (ditetradec-7-enoyl, n-C14:1) [cytosol]
- ModelSEED rxn09096 (phosphatidylglycerophosphate transport via ABC system (n-C14:1, periplasm); PGP141abcpp; phosphatidylglycerophosphate transport via ABC system (n-C14:1)): H2O [inside] + ATP [inside] + Phosphatidylglycerophosphate ditetradec-7-enoyl [inside] = ADP [inside] + Phosphate [inside] + H+ [inside] + Phosphatidylglycerophosphate ditetradec-7-enoyl [outside]
